Il1b (MGI:MGI:96543)
Organism: Mus musculus
Type: Gene Ontology causal activity model

Annotated activities:
- Il1b has cytokine activity [GO_REF:0000008]
- Il1b has cytokine activity; occurs in fibroblast [PMID 15292196]
- Il1b acts causally upstream of or within positive regulation of chemokine production [PMID 12925700]
- Il1b acts causally upstream of or within response to ATP (occurs in peritoneal macrophage) [PMID 18490713]
- Il1b acts causally upstream of or within response to lipopolysaccharide (occurs in salivary gland) [PMID 16423834]
- Il1b acts causally upstream of or within positive regulation of interleukin-6 production [PMID 12925700, PMID 15292196]
- Il1b acts causally upstream of or within leukocyte migration [PMID 15034066]
- Il1b acts causally upstream of or within obsolete cellular response to organic substance [PMID 19158679]
- Il1b acts causally upstream of or within positive regulation of transcription by RNA polymerase II (input Il17a) [PMID 19666510]
- Il1b acts causally upstream of or within interleukin-6 production (occurs in macrophage) [PMID 15843532]
- Il1b acts causally upstream of or within interleukin-1 beta production [PMID 19158679]
- Il1b acts causally upstream of or within response to carbohydrate [PMID 16301672]
- Il1b acts causally upstream of or within positive regulation of JNK cascade [PMID 16260493]
- Il1b acts causally upstream of or within cellular response to xenobiotic stimulus [PMID 19158679]
- Il1b acts causally upstream of or within positive regulation of gene expression (input Il17a) [PMID 19666510]
- Il1b acts causally upstream of or within response to ATP [PMID 16301672]
- Il1b acts causally upstream of or within neutrophil chemotaxis [PMID 12925700]
- Il1b acts causally upstream of or within astrocyte activation [PMID 28377412]
- Il1b acts causally upstream of or within positive regulation of transcription by RNA polymerase II [PMID 19734906]
- Il1b acts causally upstream of or within response to ATP (occurs in astrocyte) [PMID 15905573]
- Il1b acts causally upstream of or within extrinsic apoptotic signaling pathway in absence of ligand (occurs in oocyte) [PMID 11536012]
- Il1b acts causally upstream of or within ectopic germ cell programmed cell death (occurs in oocyte) [PMID 11536012]
- Il1b acts causally upstream of or within response to lipopolysaccharide (occurs in peritoneal macrophage) [PMID 18490713]
- Il1b has receptor ligand activity; part of positive regulation of canonical NF-kappaB signal transduction [PMID 16260493]
Other statements:
- Il1b (located in extracellular region (part of astrocyte)) [PMID 15905573]
- Il1b (located in extracellular region (part of peritoneal macrophage)) [PMID 11016935]
- Il1b (located in extracellular region) [PMID 16423834]
- Il1b (located in secretory granule) [PMID 16423834]
- Il1b (located in vesicle (part of astrocyte)) [PMID 15905573]